# INS-INSR receptor-ligand complex
Organism: Homo sapiens
Complex Portal accession: CPX-26678
Assembly: Heterohexamer

Glucose-regulating complex. Upon binding with high affinity to INS, INSR undergoes major conformational shift from an autoinhibited, inverted-U shape to an active T-shaped conformation. Conformational rearrangement brings the membrane-proximal regions and intracellular kinase domains into close proximity, enabling trans-autophosphorylation and signal initiation. Once activated, INSR triggers downstream signalling pathways, including the PI3K-AKT and MAPK cascades, that regulate glucose uptake, lipid metabolism, protein synthesis, cell growth, and survival, thus playing a critical role in maintaining metabolic and systemic homeostasis.

Properties: INS engages binding sites spanning both protomers of the 2-alpha/2-beta insulin receptor chains, primarily involving the L1 domain, the C-terminal region of the extracellular alpha-chain (aCT), and the FnIII-1 region. Two distinct binding interfaces are involved: site 1, the primary high-affinity site, is formed by the L1 domain and aCT segment from one protomer together with the FnIII-1 domain of the opposite protomer; site 2, a secondary binding site, lies on the FnIII-1 domain of the other protomer and contributes to stabilising the active conformation. Cooperative interactions across these sites, typically involving multiple INS molecules, enhance receptor activation by promoting a conformational shift from an autoinhibited state to an active T-shaped structure.

Gene Ontology: insulin receptor signaling pathway (GO:0008286); positive regulation of MAPK cascade (GO:0043410); glucose homeostasis (GO:0042593); insulin receptor complex (GO:0005899); insulin receptor activity (GO:0005009)

Components:
- the complex INSR, insulin receptor complex (CPX-26675), 1 copy
- INS processed chain (Insulin, UniProt P01308-PRO_0000015819), 1 copy
- INS processed chain (Insulin, UniProt P01308-PRO_0000015821), 1 copy

All protein subunits: INS, INSR
EC: 2.7.10.1
Rhea reactions: RHEA:10596
Reactome: R-HSA-74703
PDB structures: 7QID, 9JF9, 8YYL
EMDB maps: EMD-10311, EMD-61431, EMD-39675
Evidence: physical interaction evidence used in manual assertion (ECO:0000353); intact:EBI-25423536
References: PMID 29512653, PMID 31727777, PMID 31436533, PMID 37001136